iLJ478: Pantothenate and CoA Biosynthesis
Organism: Thermotoga maritima MSB8
1 reaction and 1 gene.

1. Acyl-carrier protein synthase, EC 2.7.8.7
   Apoprotein + CoA -> Acyl carrier protein + H+ + Adenosine 3',5'-bisphosphate  (cytosol)
   Genes: acpS